Reaction: 1-octadecanoyl-2-5,8,11,14,17-eicosapentaenoyl-sn-glycerol-3-phosphate + CoA = (5Z,8Z,11Z,14Z,17Z)-eicosapentaenoyl-CoA + 1-octadecanoyl-sn-glycero-3-phosphate
Not balanced or not checked.

The same reaction in each source database:
- BiGG: Coenzyme A + 1-octadecanoyl-2-5,8,11,14,17-eicosapentaenoyl-sn-glycerol-3-phosphate = 1-octadecanoyl-sn-glycerol 3-phosphate + Timnodonyl coenzyme A

Names: 1-Octadecanoyl-sn-glycerol-3-phosphate O-acyltransferase (C20:5(5Z,8Z,11Z,14Z,17Z)) (CoA Substrate)

Source identifiers: BiGG AGPATCOA_STC_EPA_c
MetaNetX MNXR154500
